One subsystem of Kim2021 - Development of a Genome-Scale Metabolic Model and Phenome Analysis of the Probiotic Escherichia coli Strain Nissle 1917 (BioModels BIOMD0000001062), a genome-scale metabolic model of Escherichia coli: 6 reactions and 7 genes.
The model assigns no subsystems; reactions are grouped by the KEGG pathway of their KEGG reaction, so a group may be only a fragment of its pathway.

- Phosphoenolpyruvate + UDP-N-acetyl-D-glucosamine -> UDP-N-acetyl-3-O-(1-carboxyvinyl)-D-glucosamine + Phosphate in the cytosol. UDP-N-acetylglucosamine 1-carboxyvinyltransferase (EC 2.5.1.7), encoded by murA.
- H+ + Nicotinamide adenine dinucleotide phosphate - reduced + UDP-N-acetyl-3-O-(1-carboxyvinyl)-D-glucosamine -> UDP-N-acetylmuramate + Nicotinamide adenine dinucleotide phosphate in the cytosol. UDP-N-acetylenolpyruvoylglucosamine reductase (EC 1.3.1.98), encoded by murB.
- L-Alanine + ATP + UDP-N-acetylmuramate -> UDP-N-acetylmuramoyl-L-alanine + ADP + H+ + Phosphate in the cytosol. UDP-N-acetylmuramoyl-L-alanine synthetase (EC 6.3.2.8), encoded by murC.
- ATP + D-Glutamate + UDP-N-acetylmuramoyl-L-alanine -> ADP + H+ + Phosphate + UDP-N-acetylmuramoyl-L-alanyl-D-glutamate in the cytosol. UDP-N-acetylmuramoyl-L-alanyl-D-glutamate synthetase (EC 6.3.2.9), encoded by murD.
- UDP-N-acetyl-D-glucosamine + Undecaprenyl-diphospho-N-acetylmuramoyl-L-alanyl-D-glutamyl-meso-2,6-diaminopimeloyl-D-alanyl-D-alanine -> Undecaprenyl-diphospho-N-acetylmuramoyl-(N-acetylglucosamine)-L-ala-D-glu-meso-2,6-diaminopimeloyl-D-ala-D-ala + H+ + UDP in the cytosol. UDP-N-acetylglucosamine-N-acetylmuramyl-(pentapeptide)pyrophosphoryl-undecaprenol N-acetylglucosamine transferase (EC 2.4.1.227), encoded by murG.
- 2 D-Alanine + ATP <-> ADP + D-Alanyl-D-alanine + H+ + Phosphate in the cytosol. D-alanine-D-alanine ligase (reversible) (EC 6.3.2.4), encoded by ddlA or ddlB.

Subsystem: Peptidoglycan biosynthesis